Iqcg (MGI:MGI:1916957)
GO-CAM causal activity model. Organism: Mus musculus.

Annotated activities:
- Iqcg acts causally upstream of or within spermatid development [mutant phenotype: PMID 24362311]